GLYCOSIDE_HYDROLASE_GENE_FAMILIES_GLYCOSIDE_HYDROLASE_FAMILY_17
Arabidopsis thaliana, PlantGSEA

Glycoside Hydrolase Gene Families ,Glycoside Hydrolase Family 17

Collection: other

Genes (50):
- AT4G26830 (O-Glycosyl hydrolases family 17 protein)
- AT2G16230 (O-Glycosyl hydrolases family 17 protein)
- AT3G15800 (Glycosyl hydrolase superfamily protein)
- AT5G58090 (O-Glycosyl hydrolases family 17 protein)
- AT4G16260 (Glycosyl hydrolase superfamily protein)
- BG5 (beta-1,3-glucanase 5)
- AT2G27500 (Glycosyl hydrolase superfamily protein)
- AT5G20390 (Glycosyl hydrolase superfamily protein)
- AT3G07070 (Protein kinase superfamily protein)
- AT1G32860 (Glycosyl hydrolase superfamily protein)
- BG1 (beta-1,3-glucanase 1)
- AT3G07320 (O-Glycosyl hydrolases family 17 protein)
- AT5G58480 (O-Glycosyl hydrolases family 17 protein)
- AT1G11820 (O-Glycosyl hydrolases family 17 protein)
- BETAG4 (beta-1,3-glucanase 4)
- AT2G26600 (Glycosyl hydrolase superfamily protein)
- BG3 (beta-1,3-glucanase 3)
- AT5G64790 (O-Glycosyl hydrolases family 17 protein)
- AT3G61810 (Glycosyl hydrolase family 17 protein)
- AT1G33220 (Glycosyl hydrolase superfamily protein)
- AT5G55180 (O-Glycosyl hydrolases family 17 protein)
- BGL2 (beta-1,3-glucanase 2)
- AT4G34480 (O-Glycosyl hydrolases family 17 protein)
- AT5G18220 (O-Glycosyl hydrolases family 17 protein)
- AT3G55430 (O-Glycosyl hydrolases family 17 protein)
- BG_PPAP (beta-1,3-glucanase)
- AT1G64760 (O-Glycosyl hydrolases family 17 protein)
- AT2G05790 (O-Glycosyl hydrolases family 17 protein)
- AT1G77780 (Glycosyl hydrolase superfamily protein)
- AT3G55780 (Glycosyl hydrolase superfamily protein)
- AT4G18340 (Glycosyl hydrolase superfamily protein)
- AT2G01630 (O-Glycosyl hydrolases family 17 protein)
- AT3G04010 (O-Glycosyl hydrolases family 17 protein)
- AT1G77790 (Glycosyl hydrolase superfamily protein)
- AT5G56590 (O-Glycosyl hydrolases family 17 protein)
- AT3G13560 (O-Glycosyl hydrolases family 17 protein)
- AT2G39640 (glycosyl hydrolase family 17 protein)
- AT5G20870 (O-Glycosyl hydrolases family 17 protein)
- SYP32 (syntaxin of plants 32)
- AT5G42720 (Glycosyl hydrolase family 17 protein)
- AT5G20560 (Glycosyl hydrolase superfamily protein)
- AT2G19440 (O-Glycosyl hydrolases family 17 protein)
- AT3G23770 (O-Glycosyl hydrolases family 17 protein)
- AT4G29360 (O-Glycosyl hydrolases family 17 protein)
- AT1G66250 (O-Glycosyl hydrolases family 17 protein)
- MEE48 (O-Glycosyl hydrolases family 17 protein)
- AT1G30080 (Glycosyl hydrolase superfamily protein)
- AT3G46570 (Glycosyl hydrolase superfamily protein)
- AT4G31140 (O-Glycosyl hydrolases family 17 protein)
- AT4G17180 (O-Glycosyl hydrolases family 17 protein)
